Left side:
- octanoyl-AMP [octanoyl-AMP(1−)]: CHEBI:156260; formula C18H27N5O8P, charge -1; SMILES CCCCCCCC(=O)OP(=O)([O-])OC[C@H]1O[C@@H](n2cnc3c(N)ncnc32)[C@H](O)[C@@H]1O
- holo-[ACP]: GENERIC:9685; reactive part O-(pantetheine-4'-phosphoryl)-L-serine residue (CHEBI:64479)
Right side:
- octanoyl-[ACP]: GENERIC:9636; reactive part O-(S-octanoylpantetheine-4'-phosphoryl)-L-serine residue (CHEBI:78463)
- AMP [adenosine 5'-monophosphate(2−)]: CHEBI:456215; formula C10H12N5O7P, charge -2; SMILES Nc1ncnc2c1ncn2[C@@H]1O[C@H](COP(=O)([O-])[O-])[C@@H](O)[C@H]1O
- H(+) [hydron]: CHEBI:15378; formula H, charge 1; SMILES [H+]
Reaction SMILES (left to right): CCCCCCCC(=O)OP(=O)([O-])OC[C@H]1O[C@@H](N2C=NC3=C2N=CN=C3N)[C@H](O)[C@@H]1O.*N[C@@H](COP(=O)([O-])OCC(C)(C)[C@@H](O)C(=O)NCCC(=O)NCCS)C(*)=O>>*N[C@@H](COP(=O)([O-])OCC(C)(C)[C@@H](O)C(=O)NCCC(=O)NCCSC(=O)CCCCCCC)C(*)=O.NC1=NC=NC2=C1N=CN2[C@@H]1O[C@H](COP(=O)([O-])[O-])[C@@H](O)[C@H]1O.[H+]
Status: approved, chemically balanced.

Enzymes curated in Swiss-Prot (2 proteins, 2 organisms):
- Mycobacterium tuberculosis (strain ATCC 25618 / H37Rv): fadD10, Medium/long-chain-fatty-acid--[acyl-carrier-protein] ligase FadD10 (P9WQ55; physiological direction left-to-right; curator inference; PMID:22451903)
- Streptomyces coeruleorubidus: scoC, Fatty acid--[acyl-carrier-protein] ligase ScoC (P0DX14; physiological direction left-to-right; curator inference; PMID:28634299)

Literature: PMID:22451903

These participants make up RHEA:65000: octanoyl-AMP + holo-[ACP] = octanoyl-[ACP] + AMP + H(+)
Comment: RHEA:65000 part of RHEA:28022
Specific form of: a medium-chain fatty acyl-AMP + holo-[ACP] = a medium-chain fatty acyl-[ACP] + AMP + H(+) (RHEA:63636)
